Genome polyprotein (gene (REFSEQ) DENGUE VIRUS 4; POLYPROTEIN, UniProt P09866, HMDBP14244)

Organism: Dengue virus 4 Dominica/814669/1981
EC: 3.4.21.91, 3.6.1.15, 3.6.4.13, 2.1.1.56, 2.1.1.57, 2.7.7.48
Specific function: Plays a role in virus budding by binding to the cell membrane and gathering the viral RNA into a nucleocapsid that forms the core of a mature virus particle. During virus entry, may induce genome penetration into the host cytoplasm after hemifusion induced by the surface proteins. Can migrate to the cell nucleus where it modulates host functions. Overcomes the anti-viral effects of host EXOC1 by sequestering and degrading the latter through the proteasome degradation pathway.Regulates the ATPase activity of the NS3 helicase activity. NS4A allows NS3 helicase to conserve energy during unwinding. Plays a role in the inhibition of the host innate immune response. Interacts with host MAVS and thereby prevents the interaction between DDX58 and MAVS. In turn, IFN-beta production is impaired. Interacts with host AUP1 which mediates induction of lipophagy in host cells and facilitates production of virus progeny particles (By similarity).Inhibits RNA silencing by interfering with host Dicer.Prevents premature fusion activity of envelope proteins in trans-Golgi by binding to envelope protein E at pH6.0. After virion release in extracellular space, gets dissociated from E dimers.Acts as a chaperone for envelope protein E during intracellular virion assembly by masking and inactivating envelope protein E fusion peptide. prM is the only viral peptide matured by host furin in the trans-Golgi network probably to avoid catastrophic activation of the viral fusion activity in acidic Golgi compartment prior to virion release. prM-E cleavage is inefficient, and many virions are only partially matured. These uncleaved prM would play a role in immune evasion.May play a role in virus budding. Exerts cytotoxic effects by activating a mitochondrial apoptotic pathway through M ectodomain. May display a viroporin activity.Binds to host cell surface receptor and mediates fusion between viral and cellular membranes. Envelope protein is synthesized in the endoplasmic reticulum in the form of heterodimer with protein prM. They play a role in virion budding in the ER, and the newly formed immature particle is covered with 60 spikes composed of heterodimer between precursor prM and envelope protein E. The virion is transported to the Golgi apparatus where the low pH causes dissociation of PrM-E heterodimers and formation of E homodimers. prM-E cleavage is inefficient, and many virions are only partially matured. These uncleaved prM would play a role in immune evasion.Involved in immune evasion, pathogenesis and viral replication. Once cleaved off the polyprotein, is targeted to three destinations: the viral replication cycle, the plasma membrane and the extracellular compartment. Essential for viral replication. Required for formation of the replication complex and recruitment of other non-structural proteins to the ER-derived membrane structures. Excreted as a hexameric lipoparticle that plays a role against host immune response. Antagonizing the complement function. Binds to the host macrophages and dendritic cells. Inhibits signal transduction originating from Toll-like receptor 3 (TLR3).Disrupts the host endothelial glycocalyx layer of host pulmonary microvascular endothelial cells, inducing degradation of sialic acid and shedding of heparan sulfate proteoglycans. NS1 induces expression of sialidases, heparanase, and activates cathepsin L, which activates heparanase via enzymatic cleavage. These effects are probably linked to the endothelial hyperpermeability observed in severe dengue disease.Component of the viral RNA replication complex that functions in virion assembly and antagonizes the host immune response.Required cofactor for the serine protease function of NS3. May have membrane-destabilizing activity and form viroporins (By similarity).Displays three enzymatic activities: serine protease, NTPase and RNA helicase. NS3 serine protease, in association with NS2B, performs its autocleavage and cleaves the polyprotein at dibasic sites in the cytoplasm: C-prM, NS2A-NS2B, NS2B-NS3, NS3-NS4A, NS4A-2K and NS4B-NS5. NS3 RNA helicase binds RNA and unwinds dsRNA in the 3' to 5' direction.Functions as a signal peptide for NS4B and is required for the interferon antagonism activity of the latter.Induces the formation of ER-derived membrane vesicles where the viral replication takes place. Inhibits interferon (IFN)-induced host STAT1 phosphorylation and nuclear translocation, thereby preventing the establishment of cellular antiviral state by blocking the IFN-alpha/beta pathway.Replicates the viral (+) and (-) RNA genome, and performs the capping of genomes in the cytoplasm. NS5 methylates viral RNA cap at guanine N-7 and ribose 2'-O positions. Besides its role in RNA genome replication, also prevents the establishment of cellular antiviral state by blocking the interferon-alpha/beta (IFN-alpha/beta) signaling pathway. Inhibits host TYK2 and STAT2 phosphorylation, thereby preventing activation of JAK-STAT signaling pathway (By similarity). May reduce immune responses by preventing the recruitment of the host PAF1 complex to interferon-responsive genes (PubMed:30550790).
Domains: FtsJ (PF01728), Flavi_DEAD (PF07652), Flavi_capsid (PF01003), Flavi_glycop_C (PF02832), Flavi_glycoprot (PF00869), Flavi_M (PF01004), Flavi_NS1 (PF00948), Flavi_NS2A (PF01005), Flavi_NS2B (PF01002), Flavi_NS4A (PF01350), Flavi_NS4B (PF01349), Flavi_NS5 (PF00972), Flavi_propep (PF01570), Peptidase_S7 (PF00949)

Gene Ontology:
Biological process: suppression by virus of host MAVS activity; fusion of virus membrane with host endosome membrane; viral RNA genome replication; suppression by virus of host transcription; clathrin-dependent endocytosis of virus by host cell; induction by virus of host autophagy; pore formation by virus in membrane of host cell; suppression by virus of host STAT2 activity; suppression by virus of host TYK2 activity; virion attachment to host cell; protein oligomerization; suppression by virus of host type I interferon-mediated signaling pathway
Cellular component: integral to membrane of host cell; host cell nucleus; integral to membrane; host cell endoplasmic reticulum membrane; virion membrane; viral capsid; host cell mitochondrion; viral envelope; host cell perinuclear region of cytoplasm; extracellular region
Molecular function: serine-type endopeptidase activity; exogenous protein binding; ion channel activity; RNA-directed RNA polymerase activity; structural molecule activity; mRNA (nucleoside-2'-O-)-methyltransferase activity; mRNA (guanine-N7-)-methyltransferase activity; protein dimerization activity; nucleoside-triphosphatase activity; double-stranded RNA binding; RNA helicase activity; ATP binding; metal ion binding

References:
PMID 3022479, PMID 3039728, PMID 2501515, PMID 30550790, PMID 17395234